# hsa-miR-4660

Organism: Homo sapiens
Source: miRTarBase
Content: experimentally tested microRNA to target interactions; genes are those of the organism named

Repressed targets with strong evidence (1):
- MAFG (MAF bZIP transcription factor G): Luciferase reporter assay, Western blotting, Immunoprecipitaion (IP), qRT-PCR (site GAGGUAAAAGGUGGUCUCGACGU); PMID 33868783

Weak evidence from HITS-CLIP, PMID 19536157 (18):
PTPRF, KIAA1958, BTBD9, SLC25A26, PAX1, CYTH2, TRIM67, SLC25A22, FAM174C, FAM13A, RAB40A, MOGAT1, RUNDC3B, TLK1, RNF166, ZSCAN16, ARL3, NKPD1

Weak evidence from HITS-CLIP, PMID 21572407 (1):
XPO5

Weak evidence from HITS-CLIP, PMID 23313552 (3):
RPF2, ADCY9, GPBP1

Weak evidence from HITS-CLIP, PMID 23824327 (9):
C1orf220, PSMG1, CTBS, RUVBL2, MRS2, GLUL, AGTRAP, NPTXR, HERPUD2

Weak evidence from HITS-CLIP, PMID 27418678 (1):
ACER3

Weak evidence from PAR-CLIP, PMID 20371350 (8):
POTEG, ZNF333, REST, ZNF322P1, SCAMP2, LMNB1, POTEM, KLHL15

Weak evidence from PAR-CLIP, PMID 21572407 (12):
DROSHA CDCA4 ASB6 ZBTB18 BTN3A3 EDEM1 EFCAB14 LIPA RHEBP1 RAF1 KMT2D ZNF507

Weak evidence from PAR-CLIP, PMID 22012620 (5):
GID8, MAGI2, PLEKHG4B, SKIL, SLC1A7

Weak evidence from PAR-CLIP, PMID 23446348 (6):
- PHF19 (PHD finger protein 19)
- ARRDC2 (arrestin domain containing 2)
- KIF23 (kinesin family member 23)
- SESN2 (sestrin 2)
- PLK1 (polo like kinase 1)
- MBNL1 (muscleblind like splicing regulator 1)

Weak evidence from PAR-CLIP, PMID 23592263 (8):
- ACTR3B (actin related protein 3B)
- HLA-B (major histocompatibility complex, class I, B)
- HLA-C (major histocompatibility complex, class I, C)
- ITPRIP (inositol 1,4,5-trisphosphate receptor interacting protein)
- LIMD1 (LIM domain containing 1)
- SCD (stearoyl-CoA desaturase)
- SETD1B (SET domain containing 1B, histone lysine methyltransferase)
- SRP14 (signal recognition particle 14)

Weak evidence from PAR-CLIP, PMID 24398324 (1):
- PPTC7 (protein phosphatase targeting COQ7)

Weak evidence from PAR-CLIP, PMID 26701625 (7):
- COL1A1 (collagen type I alpha 1 chain)
- NBL1 (NBL1, DAN family BMP antagonist)
- STK11 (serine/threonine kinase 11)
- MICOS10-NBL1 (MICOS10-NBL1 readthrough)
- WBP2 (WW domain binding protein 2)
- MAFK (MAF bZIP transcription factor K)
- RETREG2 (reticulophagy regulator family member 2)

Weak evidence from PAR-CLIP, PMID 27292025 (1):
- KMT2A (lysine methyltransferase 2A)
